Organism: Homo sapiens
Source: CollecTRI2 (part 2 of 4)
Regulator class: DNA-binding transcription factor
Content: signed links from curated resources and from text mining of abstracts (ExTRI2); counts in brackets are statements of an increase or a decrease

Activated targets, continued:
- IER3 (immediate early response 3): ExTRI2; PMID 15120418
- IFI16: GEREDB; PMID 19890043
- IFI27: ExTRI2; PMID 28388558, 11356686, 33117284
- IFITM1: ExTRI2; PMID 34680281
- IFNA1: ExTRI2 (3 up, 0 down); PMID 25339659, 22096248
- IGF1: ExTRI2, NTNU Curated, DoRothEA_A (33 up, 6 down); PMID 22739988, 24793927, 28559116, 11457856, 19920132, 21287577, 24835858, 15595626 and 32 more
- IGF1R: ExTRI2, GEREDB, NTNU Curated (25 up, 8 down); PMID 20021813, 15595626, 17170218, 16087727, 10982795, 22835548, 24281069, 21287577 and 23 more
- IGF2-AS: ExTRI2; PMID 31319040
- IGFBP1: ExTRI2; PMID 27628217
- IGFBP4: ExTRI2, DoRothEA_A (2 up, 0 down); PMID 18414489, 7209425, 27141101, 29028222, 10342835
- IGFBP6: ExTRI2 (2 up, 0 down); PMID 19322032, 7682065
- IGFBP7 (insulin like growth factor binding protein 7): ExTRI2; PMID 22383111
- IGKV2D-26: ExTRI2; PMID 36484686, 20052536
- IKBKB: ExTRI2; PMID 28808806
- IKBKG: ExTRI2 (2 up, 0 down); PMID 28515148
- IL10: ExTRI2 (2 up, 1 down); PMID 33246308, 16484370
- IL20: ExTRI2; PMID 28514748, 27806114, 27072133
- IL23R: ExTRI2 (4 up, 0 down); PMID 31849948
- IL27: ExTRI2; PMID 24448601
- IL33: ExTRI2 (5 up, 0 down); PMID 34247803, 30445053, 32648964
- IL37: ExTRI2; PMID 24449583
- IL4: ExTRI2 (2 up, 1 down); PMID 37984154, 16237062, 35359959, 27272837, 11536160
- INS: ExTRI2, GEREDB, NTNU Curated (5 up, 0 down); PMID 20616010, 19433249, 16950141, 21470558, 22330739, 21196169
- INSR: ExTRI2; PMID 29507656
- IRF4: ExTRI2 (5 up, 0 down); PMID 19880499, 23626011, 22561458
- IRF5: ExTRI2 (2 up, 0 down); PMID 26519527, 20802013
- IRS1: ExTRI2, GEREDB (13 up, 2 down); PMID 15595626, 16461930, 22835548, 10777546, 11479214, 11559546, 17001108, 10319328 and 5 more
- IRS2: ExTRI2; PMID 21761362, 14534541
- ISG20: ExTRI2; PMID 9569007
- ITGA8: ExTRI2; PMID 32953793
- ITGB1: ExTRI2, DoRothEA_A (4 up, 0 down); PMID 19821775, 25990368, 12790777
- JAK2: ExTRI2, TRRUST; PMID 19876927, 27694385
- JUN: ExTRI2, TRRUST, TFactS, DoRothEA_A (7 up, 0 down); PMID 11477071, 10037443, 24504099, 10869427, 23665993, 33064565, 22399296, 11410592 and 1 more
- JUNB: ExTRI2, TRRUST, TFactS, DoRothEA_A (2 up, 0 down); PMID 11477071, 30301189
- KAT2A: ExTRI2; PMID 32987137
- KAT7 (lysine acetyltransferase 7): ExTRI2 (3 up, 0 down); PMID 21040551
- KAT8: ExTRI2 (2 up, 0 down); PMID 31990345
- KCNE2 (potassium voltage-gated channel subfamily E regulatory subunit 2): ExTRI2; PMID 21700660
- KCNH8: ExTRI2; PMID 15544930
- KCNK5: ExTRI2, NTNU Curated (4 up, 0 down); PMID 21680658
- KCNMA1: ExTRI2; PMID 21757754
- KCNN3: ExTRI2, GEREDB (2 up, 0 down); PMID 12659870, 24300204
- KDM4B: ExTRI2, SIGNOR (5 up, 0 down); PMID 20682797, 21502505, 21445275, 26519613, 27141101
- KDM5B: ExTRI2; PMID 30472020
- KDM6A: ExTRI2; PMID 28534508
- KDM6B: ExTRI2; PMID 34992221
- KDR: ExTRI2, HTRI, TRRUST, DoRothEA_A (9 up, 3 down); PMID 16574784, 18006642, 34440504, 12213896, 15582497, 30308493
- KHDRBS1: ExTRI2; PMID 28292026
- KIF11: ExTRI2 (2 up, 0 down); PMID 17581299
- KIF18A: ExTRI2, NTNU Curated (2 up, 0 down); PMID 19636373
- KIR2DL4: ExTRI2; PMID 28320163
- KISS1: ExTRI2 (30 up, 14 down); PMID 31272713, 17656465, 27564649, 19625529, 17914099, 34502135, 37248237, 26824364 and 30 more
- KISS1R (KISS1 receptor): ExTRI2 (2 up, 1 down); PMID 23525242, 23687110, 17914099, 25535062, 30671658
- KIT: ExTRI2 (2 up, 0 down); PMID 9416832, 19176323
- KL: ExTRI2; PMID 34787087, 25725373, 33130670
- KLF10: ExTRI2; PMID 18483178
- KLK1: ExTRI2 (2 up, 0 down); PMID 33064339, 6553380, 37580010
- KLK11: ExTRI2; PMID 17487371
- KLK3: ExTRI2 (2 up, 0 down); PMID 15955889
- KLRC3: ExTRI2, NTNU Curated (3 up, 0 down); PMID 17395694
- KRT1: ExTRI2; PMID 11784056
- KRT13: ExTRI2, NTNU Curated, DoRothEA_A; PMID 18951949
- KRT19: ExTRI2, TRRUST, TFactS, DoRothEA_A (4 up, 1 down); PMID 11026574, 18414489, 29848180, 32234386, 16300651
- KRT5: ExTRI2; PMID 16266999
- LDLR: ExTRI2, GEREDB, NTNU Curated (17 up, 1 down); PMID 19322023, 11250935, 14568562, 11880239, 9065603, 9275065, 9788750
- LEF1: ExTRI2 (3 up, 0 down); PMID 22573547, 10629227, 16142310
- LEP: ExTRI2, NTNU Curated (13 up, 1 down); PMID 20237333, 28864005, 32698160, 22310000, 18719660, 18276764, 21303721, 12374466 and 5 more
- LEPR: ExTRI2 (3 up, 1 down); PMID 22396455, 16463047, 16708246, 22282662
- LGALS1: ExTRI2 (2 up, 0 down); PMID 7559488, 8852826
- LGALS4: ExTRI2 (2 up, 0 down); PMID 9171238, 8852826
- LHB: ExTRI2, NTNU Curated (5 up, 0 down); PMID 16055746, 2909546, 9453238
- LHCGR (luteinizing hormone/choriogonadotropin receptor): ExTRI2 (3 up, 2 down); PMID 10644740, 12943729, 37992829, 35158255, 10342864
- LHX2: ExTRI2; PMID 16264406
- LHX4: ExTRI2; PMID 31614463
- LIFR (LIF receptor subunit alpha): ExTRI2; PMID 22467018
- LINC00472: ExTRI2 (3 up, 0 down); PMID 30830488
- LINC00511: ExTRI2 (3 up, 0 down); PMID 31920390
- LINC00668: ExTRI2; PMID 37060825
- LMNA: ExTRI2; PMID 28237702
- LMTK3: ExTRI2; PMID 29719770
- LOX: ExTRI2 (2 up, 1 down); PMID 27147578, 25141126, 12239089
- LPA: ExTRI2; PMID 19446283, 17349986
- LPL: ExTRI2, NTNU Curated (3 up, 3 down); PMID 10753956, 35698449, 17974624, 26018136
- LRIG1: ExTRI2 (4 up, 0 down); PMID 21821674, 26148232, 22484910
- LTF: ExTRI2, TFactS, NTNU Curated, DoRothEA_A (13 up, 2 down); PMID 8441416, 20974921, 24316720, 25434100, 18953638, 11908639, 9195474, 15525592 and 8 more
- LYVE1: ExTRI2 (2 up, 0 down); PMID 24977106, 31277414
- MACROD1: ExTRI2, NTNU Curated, DoRothEA_A (10 up, 0 down); PMID 15691879, 19403568, 18206366, 12790785, 20035625, 17893710, 22800886
- MAD2L1: ExTRI2; PMID 6553380
- MAGEA11: ExTRI2; PMID 22198676
- MAGI1: ExTRI2; PMID 31963297
- MALAT1: ExTRI2 (2 up, 0 down); PMID 28098894, 27191888
- MAPK1: ExTRI2 (16 up, 4 down); PMID 12351713, 24142535, 10865974, 31545985, 29104663, 30069950, 16267021, 18213633 and 12 more
- MAPK11: ExTRI2; PMID 27930699
- MAPK14: ExTRI2 (2 up, 0 down); PMID 15998873, 21192278
- MAPK3: ExTRI2 (3 up, 0 down); PMID 13130501, 29104663, 35387845, 10865974
- MAPK8 (mitogen-activated protein kinase 8): ExTRI2 (4 up, 2 down); PMID 30069950, 31430865, 11379010, 21964465, 24621334, 23024694
- MAPK9: ExTRI2 (2 up, 0 down); PMID 11169407, 29104663, 23024694
- MAPT: ExTRI2 (2 up, 1 down); PMID 20579400, 17404087, 25423693, 26111662, 23902620
- MARCKSL1: ExTRI2; PMID 17593529
- MAST4: ExTRI2 (2 up, 0 down); PMID 35064934
- MAT2A (methionine adenosyltransferase 2A): ExTRI2; PMID 26418898
- MBOAT1: ExTRI2; PMID 37267948
- MBOAT2: ExTRI2; PMID 37267948
- MC4R: ExTRI2; PMID 34646010
- MCL1: ExTRI2 (3 up, 0 down); PMID 33240426, 33053661, 26436206, 37999751
- MDK: ExTRI2 (2 up, 0 down); PMID 22669742
- MDM2: ExTRI2, TRRUST, DoRothEA_A (14 up, 5 down); PMID 12897156, 22787161, 19578757, 10766163, 26909605, 11956627, 23684557, 8324731 and 6 more
- MDM4: ExTRI2 (2 up, 0 down); PMID 26909605
- MECOM: ExTRI2; PMID 28209621
- MEG3: ExTRI2 (3 up, 0 down); PMID 36388662
- MEIS1: ExTRI2; PMID 27035558
- MFN1 (mitofusin 1): ExTRI2; PMID 35455387
- MFN2: ExTRI2; PMID 35455387
- MGARP (mitochondria localized glutamic acid rich protein): ExTRI2 (3 up, 0 down); PMID 23209644
- MGMT (O-6-methylguanine-DNA methyltransferase): ExTRI2; PMID 30038716, 33033516
- MIAT: ExTRI2 (2 up, 0 down); PMID 29792859
- MIR1271: ExTRI2; PMID 30823890
- MIR135A1: ExTRI2; PMID 29945962
- MIR190A: ExTRI2; PMID 30658681, 24009311
- MIR190B: ExTRI2 (2 up, 0 down); PMID 31384394, 26141719
- MIR200C: ExTRI2; PMID 30584245, 21761362
- MIR203B: ExTRI2; PMID 23175673
- MIR23A (microRNA 23a): ExTRI2; PMID 26439986
- MIR26A1: ExTRI2; PMID 24735615
- MIR26B: ExTRI2; PMID 24735615
- MIR27A (microRNA 27a): ExTRI2 (3 up, 1 down); PMID 26999003, 30415143, 22014978
- MIR378A: ExTRI2; PMID 29196616
- MIR4324: ExTRI2; PMID 30511377
- MIR486-1: ExTRI2; PMID 34265069
- MIR494: ExTRI2 (5 up, 0 down); PMID 29867756, 26999003
- MIR497HG (mir-497-195 cluster host gene): ExTRI2; PMID 36815359
- MIR575: ExTRI2; PMID 32929377
- MLH1: ExTRI2; PMID 28404976, 21722527
- MME: ExTRI2; PMID 19897485
- MMP1: ExTRI2, NTNU Curated (7 up, 2 down); PMID 18508261, 20551150, 25625008, 17440111, 18358246, 31937587, 25728938
- MMP12: ExTRI2; PMID 31499120
- MMP14: ExTRI2; PMID 33181973, 25728938
- MMP2: ExTRI2, GEREDB, NTNU Curated (11 up, 4 down); PMID 19861308, 18313050, 32096196, 21507066, 21248144, 33631300, 31409371
- MMP26: ExTRI2, GEREDB (2 up, 0 down); PMID 16510592, 15350356, 23754174
- MMP9: ExTRI2 (15 up, 5 down); PMID 29621430, 32096196, 31077012, 19668239, 32037484, 10935492, 31937587, 33631300 and 12 more
- MNDA: ExTRI2 (2 up, 0 down); PMID 19890043
- MPST: ExTRI2; PMID 16740749
- MRPL41: ExTRI2 (2 up, 0 down); PMID 24160266
- MRPS30: ExTRI2; PMID 24388359, 27640304, 18438407
- MSX1: ExTRI2; PMID 32191914
- MTA1: ExTRI2 (2 up, 2 down); PMID 26503703, 22644675, 16502042, 22139444
- MTA3: ExTRI2, TRRUST, NTNU Curated, DoRothEA_A (5 up, 0 down); PMID 15169784, 15358836, 14613024, 16502042, 12726856
- MTO1 (mitochondrial tRNA translation optimization 1): ExTRI2, NTNU Curated (2 up, 0 down); PMID 24160266
- MTOR: ExTRI2 (3 up, 2 down); PMID 34298826, 34859624, 28272775, 18425577, 25771071, 29513571, 25283550, 31189691
- MTTP: ExTRI2; PMID 34111322
- MUC1: ExTRI2 (12 up, 0 down); PMID 28559116, 17083744, 9806351, 12724017, 36604722, 17593529, 31636386, 25556893 and 5 more
- MUC5B: ExTRI2; PMID 18688042
- MYB: ExTRI2, DoRothEA_A (4 up, 0 down); PMID 18414489, 17875680, 22492511, 21445275, 17690249, 20934245, 18476782, 9815978 and 3 more
- MYC: ExTRI2, HTRI, TRRUST, TFactS, SIGNOR, NTNU Curated, Pavlidis2021, DoRothEA_A (56 up, 12 down); PMID 14722073, 18414489, 11517191, 19569049, 22892083, 15073177, 18193094, 21505052 and 74 more
- MYOD1: ExTRI2, NTNU Curated (3 up, 0 down); PMID 19723510
- MZB1 (marginal zone B and B1 cell specific protein): ExTRI2; PMID 32963604
- NACC1: ExTRI2; PMID 19188150
- NAE1: ExTRI2; PMID 30833270
- NAT1: ExTRI2 (4 up, 0 down); PMID 15084249, 29969986, 21118080, 29339455, 17973251, 23940600
- NCOA1: ExTRI2, DoRothEA_A (2 up, 1 down); PMID 31452712, 22328528, 9751496, 21343398
- NCOA2 (nuclear receptor coactivator 2): SIGNOR (2 up, 0 down); PMID 11477071
- NCOA3: ExTRI2, DoRothEA_A (2 up, 0 down); PMID 16135815, 32987137, 25534237, 26959415
- NCOA4: ExTRI2; PMID 11255259
- NDRG2: ExTRI2; PMID 35622273, 21771789
- NDUFA10: ExTRI2; PMID 29416685
- NEAT1: ExTRI2; PMID 29094395, 25415230, 31062612
- NEDD8: ExTRI2; PMID 30833270
- NEK2: ExTRI2; PMID 19038001
- NELL2: ExTRI2, GEREDB (2 up, 0 down); PMID 20538601
- NEUROD1: GEREDB; PMID 20616010
- NEUROG3: ExTRI2; PMID 26015547, 32427857
- NFE2L2: ExTRI2, GEREDB (9 up, 2 down); PMID 16198475, 19706645, 23583297, 36376959, 32967621, 24260155, 30412732, 26211446 and 4 more
- NGB: ExTRI2 (10 up, 1 down); PMID 27313512, 23190172, 25299774, 36768470, 27312786, 30421506
- NGF: ExTRI2; PMID 28116735
- NHERF1: ExTRI2 (7 up, 1 down); PMID 21990315, 12145337, 36411429, 11141479, 11861516
- NLRP3: ExTRI2 (3 up, 2 down); PMID 32563803, 34630429, 30797557, 31121307, 36902278
- NME1: ExTRI2, NTNU Curated (2 up, 0 down); PMID 11796500
- NME2: ExTRI2; PMID 17272673
- NOS1: ExTRI2, GEREDB (7 up, 1 down); PMID 12389206, 10571532, 12201806, 15790731, 32967621, 15242984, 36470319
- NOS2: ExTRI2, GEREDB (10 up, 12 down); PMID 18753331, 16271352, 12586786, 18832649, 17666920, 12827494, 30574741, 12181148 and 10 more
- NOS3: ExTRI2, GEREDB, DoRothEA_A (45 up, 3 down); PMID 19914929, 10690351, 26786718, 19307983, 14610283, 11589505, 9285637, 18590437 and 35 more
- NOTCH1: ExTRI2 (3 up, 0 down); PMID 31122254, 35885035, 29662198, 23967210
- NOTCH2: ExTRI2, HTRI, DoRothEA_A; PMID 19376833, 20482849
- NOTCH4: ExTRI2; PMID 29702197
- NOX1: ExTRI2 (2 up, 0 down); PMID 34906888
- NPC1L1: ExTRI2; PMID 16179600
- NPM1: ExTRI2 (3 up, 0 down); PMID 25663821, 22926011
- NPPC: ExTRI2 (4 up, 0 down); PMID 9435603, 29535265, 33553147
- NPR2: ExTRI2 (2 up, 1 down); PMID 37925610, 29535265, 33553147
- NPY (neuropeptide Y): ExTRI2, GEREDB, NTNU Curated (4 up, 3 down); PMID 16198490, 16675543, 18562618, 20548307, 6552887, 23820624, 26541912
- NPY1R: ExTRI2; PMID 29423105, 35121782
- NR0B2 (nuclear receptor subfamily 0 group B member 2): ExTRI2, TFactS, IntAct, SIGNOR (6 up, 4 down); PMID 25720568, 10648597, 12842887, 25943116, 20842631, 12657462
- NR1I2: ExTRI2 (2 up, 0 down); PMID 10473093, 16397270
- NR2E3: ExTRI2; PMID 37664670
- NR5A1: ExTRI2; PMID 31391075
- NR5A2: ExTRI2, HTRI, TRRUST, NTNU Curated, DoRothEA_A (4 up, 1 down); PMID 19376833, 16091743, 23911789
- NRF1: ExTRI2, HTRI, TRRUST, GEREDB, DoRothEA_A (10 up, 0 down); PMID 18048642, 21486948, 32844334, 21233487, 27515002, 23892277, 23436777, 35238255 and 3 more
- NRIP1: ExTRI2; PMID 15345050, 29028222, 16391242, 16923809, 23885094
- NRP1: ExTRI2; PMID 32046395
- NT5E: ExTRI2 (2 up, 4 down); PMID 14760094, 31457100
- NTRK2: ExTRI2 (2 up, 0 down); PMID 37720039, 22133892
- NUCB2: ExTRI2 (2 up, 0 down); PMID 21988594, 36012443
- ODC1: ExTRI2 (2 up, 1 down); PMID 8297793, 8519686, 6235618, 29506637
- OLFM4: ExTRI2 (5 up, 0 down); PMID 26871282, 21048224, 24495253, 30137688
- OPN3: ExTRI2; PMID 21700660
- ORAI3: ExTRI2 (3 up, 0 down); PMID 22993197, 23695829
- OXT (oxytocin/neurophysin I prepropeptide): ExTRI2, TRRUST, TFactS, GOA, SIGNOR, DoRothEA_A (8 up, 2 down); PMID 10411324, 15842231, 12047722, 6153132, 8076833, 28694300, 7852522, 9397958 and 3 more
- OXTR: ExTRI2, NTNU Curated (17 up, 2 down); PMID 11694763, 16254027, 23927378, 24275011, 9579693, 28694300, 11416015, 14614214 and 7 more
- PADI4: ExTRI2 (2 up, 0 down); PMID 17456793
- PAK1: ExTRI2 (3 up, 0 down); PMID 26944939, 21118977, 19359483
- PAK4: ExTRI2; PMID 26554417, 32549768
- PAX2: ExTRI2 (2 up, 1 down); PMID 32279431, 38185904, 22168360
- PBX1: ExTRI2, HTRI, DoRothEA_A (2 up, 1 down); PMID 19376833, 18414489, 25862391, 10555155, 28263391, 26215677
- PCAT14: ExTRI2; PMID 31319040
- PCK2: ExTRI2; PMID 35757841
- PCNA: ExTRI2 (13 up, 1 down); PMID 24283290, 37468102, 27871850, 15955696, 33631300, 16007178, 18949048, 29134746 and 6 more
- PCP4: ExTRI2; PMID 30038708
- PCSK6: ExTRI2 (2 up, 0 down); PMID 24557631, 28347547
- PDC: ExTRI2 (3 up, 0 down); PMID 26553076
- PDCD1: ExTRI2; PMID 29868037
- PDGFA: ExTRI2; PMID 17125913
- PDZK1 (PDZ domain containing 1): ExTRI2 (3 up, 0 down); PMID 26183824, 23821363, 11103799
- PEBP1: ExTRI2; PMID 34885208
- PECR: ExTRI2, NTNU Curated (2 up, 0 down); PMID 12399412
- PELP1: ExTRI2, TRRUST, TFactS, DoRothEA_A (2 up, 0 down); PMID 15087130, 33473257
- PEMT: ExTRI2; PMID 21059658
- PFKFB3 (6-phosphofructo-2-kinase/fructose-2,6-biphosphatase 3): ExTRI2 (2 up, 0 down); PMID 29085516, 24515104, 26093295, 37778413, 28348059
- PGR: ExTRI2, HTRI, TRRUST, SIGNOR, NTNU Curated, DoRothEA_A (127 up, 20 down); PMID 18784357, 10894148, 12446585, 18414489, 12554765, 10835496, 11000528, 12706304 and 202 more
- PGRMC1: ExTRI2 (2 up, 1 down); PMID 33903732, 36775393, 18922159
- PHB1: ExTRI2; PMID 24376711, 31205517
- PHB2: ExTRI2; PMID 25769926
- PHLDA1: ExTRI2, NTNU Curated (5 up, 1 down); PMID 18641796, 24954507
- PIM1: ExTRI2; PMID 23142699
- PITX1: ExTRI2 (2 up, 1 down); PMID 21868451, 21810550
- PIWIL1: ExTRI2; PMID 32503542
- PIWIL4: ExTRI2; PMID 30226541
- PLA2G4A: ExTRI2; PMID 20011585
- PLAC1: ExTRI2, TRRUST, DoRothEA_A (9 up, 0 down); PMID 19652226, 24304549, 23542418
- PLAT (plasminogen activator, tissue type): ExTRI2 (4 up, 1 down); PMID 25728938, 21584599, 1702405, 16478760, 7882277, 3386280, 3141047
- PLCH2: ExTRI2; PMID 32723380
- PLXNB1: ExTRI2; PMID 26035216
- PMAIP1: ExTRI2, TRRUST, DoRothEA_A (6 up, 0 down); PMID 22216287, 18414489, 29476008
- PMVK: ExTRI2; PMID 22815861
- PNPLA2: ExTRI2 (3 up, 0 down); PMID 28946914, 23296636, 25436723, 30270132
- PNPLA3: ExTRI2 (2 up, 0 down); PMID 37749332
- POC5: ExTRI2; PMID 37239471
- POLA1: ExTRI2; PMID 11181512
- POLG: ExTRI2; PMID 32759275
- POMC (proopiomelanocortin): ExTRI2 (5 up, 3 down); PMID 18439911, 21211522, 29092056, 22918179, 26375425, 26765570, 32028278, 21982706 and 2 more
- PON1: ExTRI2; PMID 20510879, 15458977
- PON2: ExTRI2; PMID 23376469
- POU5F1: ExTRI2 (4 up, 0 down); PMID 22132214, 27551335, 27065334, 31012189
- PPARD: ExTRI2, DoRothEA_A (2 up, 0 down); PMID 19920214, 16367757
- PPARGC1A: GEREDB; PMID 16704985
- PPARGC1B: ExTRI2, GEREDB (2 up, 0 down); PMID 16704985, 21269472
- PPFIA1: ExTRI2; PMID 28720060
- PPM1D: ExTRI2; PMID 22201816, 19435816
- PPP3CA: ExTRI2 (6 up, 0 down); PMID 11356703, 11297518, 11840342, 24880616, 17437852, 11751417
- PRDM16: ExTRI2; PMID 37060825
- PREX1: ExTRI2 (2 up, 0 down); PMID 31372638
- PRG3 (proteoglycan 3, pro eosinophil major basic protein 2): ExTRI2; PMID 27664484
- PRKACA: ExTRI2; PMID 12566941, 12606351
- PRKCA: ExTRI2, TFactS (3 up, 0 down); PMID 18534651, 19372579, 14587095
- PRKCE: ExTRI2 (2 up, 0 down); PMID 31614463, 18215419
- PRKCG: ExTRI2 (4 up, 0 down); PMID 34416391, 12566941, 32380187, 23305904
- PRKDC: GEREDB; PMID 20111054
- PRKG2: ExTRI2 (2 up, 0 down); PMID 31509448
- PRL: ExTRI2, HTRI, TFactS, NTNU Curated, DoRothEA_A (42 up, 3 down); PMID 18022314, 10830306, 2082192, 3481434, 7649480, 9259323, 2915982, 10809776 and 47 more
- PRLR: ExTRI2, GEREDB, NTNU Curated (12 up, 0 down); PMID 16651265, 16705189, 21670145, 7476971, 36187116, 18022314, 25193864, 33173437 and 4 more
- PROX1: ExTRI2; PMID 23345230
- PRSS23: ExTRI2, NTNU Curated (4 up, 0 down); PMID 22291950
- PSEN2: SIGNOR, NTNU Curated (2 up, 0 down); PMID 14764652, 21984853
- PSMD14: ExTRI2; PMID 38017133
- PSME3: ExTRI2; PMID 25490392
- PTF1A (pancreas associated transcription factor 1a): ExTRI2; PMID 31490946
- PTGDR2: ExTRI2; PMID 36207765
- PTGDS: ExTRI2, GEREDB (3 up, 0 down); PMID 20193744, 12829806
- PTGER4: ExTRI2; PMID 31277414
- PTGES: ExTRI2 (2 up, 0 down); PMID 37867507, 18703630
- PTGFR: ExTRI2; PMID 23321275
- PTGIR: ExTRI2; PMID 20070947
- PTGIS: ExTRI2; PMID 20110403
- PTGS1: ExTRI2, GEREDB (6 up, 1 down); PMID 15705965, 9649571, 20110403, 20011585, 32781073, 10402236
- PTGS2: ExTRI2, GEREDB (13 up, 5 down); PMID 19797124, 20819530, 15136101, 17272310, 30664162, 30093109, 16046614, 16367757 and 5 more
- PTHLH: ExTRI2 (2 up, 1 down); PMID 21402056, 34790880, 9790998, 10898330
- PTK2: ExTRI2 (6 up, 0 down); PMID 33835469, 35885035, 11921165, 20880986, 32185617, 21127007, 24142535
- PTK6: ExTRI2; PMID 30651078
- PTP4A2: ExTRI2; PMID 23568563
- PTTG1IP: ExTRI2; PMID 20406982, 22404099
- PVALB: ExTRI2; PMID 25578914
- QSOX1: ExTRI2; PMID 23536962
- RAB11A: ExTRI2; PMID 10379897
- RAB31 (RAB31, member RAS oncogene family): ExTRI2 (4 up, 0 down); PMID 23538857, 22792175, 22920728, 25472813
- RAB6C: ExTRI2; PMID 32257197
- RAC3: ExTRI2; PMID 21217774
- RAD51: ExTRI2 (2 up, 0 down); PMID 23648481, 21064098
- RAD51AP1: ExTRI2; PMID 23648481
- RAD51C: ExTRI2; PMID 27753535
- RAF1: ExTRI2; PMID 12432273
- RAMP3: ExTRI2; PMID 16461929
- RAP1A: ExTRI2; PMID 25785189
- RARA: ExTRI2, TRRUST, GOA, GEREDB, DoRothEA_A (17 up, 1 down); PMID 9626663, 15831516, 15870697, 18414489, 21566993, 8912864, 9028736, 12943740 and 7 more
- RARB (retinoic acid receptor beta): ExTRI2, GEREDB; PMID 12943740, 25173957
- RARG: ExTRI2; PMID 19197145
- RARRES2: ExTRI2; PMID 29653259
- RASD1: ExTRI2 (2 up, 0 down); PMID 28188843
- RB1: ExTRI2 (9 up, 0 down); PMID 15084345, 27663075, 11918216, 19952285, 17687644, 9285694
- RBFOX3: ExTRI2; PMID 37240356
- RBP4: ExTRI2; PMID 29114012, 23857051, 2280188
- RCC1: ExTRI2; PMID 9178906
- REG4 (regenerating family member 4): ExTRI2; PMID 23133598
- RERG: ExTRI2 (2 up, 1 down); PMID 17875680, 18374156, 16757349, 31687754
- RET: ExTRI2, TRRUST, DoRothEA_A (8 up, 0 down); PMID 21737465, 21947652, 37779428, 36124682, 26945007, 31636386, 18483257, 30040982 and 2 more
- RETN: ExTRI2 (4 up, 2 down); PMID 18417718, 18719660, 16740979, 27314854
- RHOA (ras homolog family member A): ExTRI2 (5 up, 0 down); PMID 32725958, 24142535, 20615453, 24096540
- RHOC: ExTRI2; PMID 24096540
- RHOD (ras homolog family member D): ExTRI2; PMID 24142535
- RHOXF1: ExTRI2; PMID 20410197
- RNF146: ExTRI2 (3 up, 0 down); PMID 29290984
- RNF208: ExTRI2; PMID 31862882
- ROCK2: ExTRI2; PMID 18493596
- RORA: ExTRI2, NTNU Curated (2 up, 0 down); PMID 24119295
- RPN2: ExTRI2; PMID 33330095
- RPS6KB1 (ribosomal protein S6 kinase B1): ExTRI2 (2 up, 1 down); PMID 22286763, 26522726, 29513571
- RSPO1: ExTRI2; PMID 31610144
- RUBCN: ExTRI2; PMID 33613105
- RUNX2: ExTRI2, TRRUST, DoRothEA_A (8 up, 3 down); PMID 11604227, 32897066, 28686577, 15526288, 23345419, 32234386, 18555764, 38141931 and 7 more
- RXRA: ExTRI2; PMID 19197145
- S100A6: ExTRI2 (2 up, 0 down); PMID 11918216, 26465008
- S100G: ExTRI2, TFactS, GEREDB (7 up, 0 down); PMID 15329476, 15635152, 18313836, 15456916, 17504770, 17365578, 36484796, 17361017 and 4 more
- SAV1: ExTRI2; PMID 36609033
- SCARB1: ExTRI2 (2 up, 0 down); PMID 12021179, 21820658
- SCD: ExTRI2 (2 up, 0 down); PMID 26022099
- SCGB2A2: ExTRI2; PMID 14515009
- SCN8A: SIGNOR (2 up, 0 down); PMID 22169964
- SCN9A: ExTRI2, SIGNOR (2 up, 3 down); PMID 22169964, 28582470, 22371119
- SCUBE2: ExTRI2; PMID 24053619
- SDC2: ExTRI2 (2 up, 0 down); PMID 19383343, 23374155, 36054915
- SEMA3C (semaphorin 3C): ExTRI2 (2 up, 0 down); PMID 37443749
- SEMA4D: ExTRI2 (3 up, 1 down); PMID 28225892, 26035216
- SERPINA3 (serpin family A member 3): ExTRI2 (2 up, 0 down); PMID 37414914, 23770244
- SERPINA6: ExTRI2; PMID 25198130, 16551731
- SERPINB2: ExTRI2; PMID 7646066
- SERPINB5: ExTRI2, GEREDB (4 up, 0 down); PMID 15145521, 32621200, 22807935, 12644823
- SERPINB9: ExTRI2, HTRI, TRRUST, TFactS, DoRothEA_A (8 up, 0 down); PMID 14617632, 11682627, 28522562, 10681578, 18669594, 17237823, 27121069
- SERPINE1: ExTRI2, TRRUST, TFactS, DoRothEA_A (9 up, 5 down); PMID 15217907, 19370415, 25728938, 10102472, 22389473, 11559366, 17914098
- SETDB1: ExTRI2; PMID 35395812
- SETSIP: ExTRI2; PMID 28577190
- SF1: ExTRI2; PMID 18559914
- SFRP1: ExTRI2 (2 up, 0 down); PMID 37190179, 21102415
- SFRP4: ExTRI2; PMID 21102415
- SGK1 (serum/glucocorticoid regulated kinase 1): ExTRI2 (3 up, 0 down); PMID 30943409, 31203134, 22534050
- SGK3: ExTRI2, NTNU Curated (8 up, 0 down); PMID 21084382, 24739041, 28174265, 34911733
- SHARPIN: ExTRI2; PMID 25992689
- SHBG: ExTRI2, GEREDB (6 up, 0 down); PMID 18464022, 9366498, 16551731, 30677743, 6539364
- SHC1: ExTRI2; PMID 11773443
- SHH: ExTRI2 (6 up, 0 down); PMID 20087349, 18507014, 27277576, 31963388
- SHOX2: ExTRI2; PMID 26124144
- SIAH2: ExTRI2, NTNU Curated (5 up, 1 down); PMID 16141343, 28789340, 23208506, 18629630, 24656476, 27186402
- SIDT1: ExTRI2; PMID 9497106
- SIN3A: NTNU Curated; PMID 20920219
- SIRT1: ExTRI2, NTNU Curated (7 up, 0 down); PMID 21920899, 23658738, 33723227, 19928762, 30319540
- SKA3: ExTRI2; PMID 34993016
- SLC1A2: ExTRI2; PMID 24782323, 22488924
- SLC22A5: ExTRI2 (2 up, 0 down); PMID 31861504, 22212555
- SLC22A6: ExTRI2 (4 up, 0 down); PMID 31724834
- SLC2A2: ExTRI2; PMID 37769868
- SLC2A4: ExTRI2, GEREDB, NTNU Curated (19 up, 3 down); PMID 16423895, 19366879, 23167795, 30275758, 22016564, 33430527, 31100494, 28729437 and 2 more
- SLC38A2: ExTRI2, NTNU Curated (5 up, 0 down); PMID 25056967, 31152137, 16787963
- SLC39A6: ExTRI2 (4 up, 0 down); PMID 9027326, 25253783, 19852955, 17673939, 9219917
- SLC5A1: ExTRI2; PMID 37769868
- SLC5A5: ExTRI2, GEREDB (9 up, 1 down); PMID 16730657, 21315285, 10890895, 20300827, 16234306, 12846418
- SLC6A12: ExTRI2 (2 up, 0 down); PMID 30369871, 26388520
- SLC6A3: ExTRI2; PMID 18489713, 22041555
- SLC6A4: ExTRI2; PMID 29956632, 17398000
- SLC6A6: ExTRI2; PMID 17334682
- SLC7A11: ExTRI2; PMID 35252218, 32234386
- SLC7A5: ExTRI2 (3 up, 0 down); PMID 32234386, 35177712, 34792178
- SLC9A3: ExTRI2 (2 up, 0 down); PMID 28645209, 11698654, 20130267
- SLTM: ExTRI2; PMID 24596364
- SMAD7: ExTRI2; PMID 33186807
- SNAI1 (snail family transcriptional repressor 1): ExTRI2, NTNU Curated (11 up, 3 down); PMID 23762395, 22093364, 33614637, 12384550, 25505196, 27480627, 30308493, 12705869 and 6 more
- SNHG7: ExTRI2; PMID 37060825
- SNX5: ExTRI2; PMID 37591837
- SOCS3: ExTRI2, NTNU Curated, DoRothEA_A (4 up, 0 down); PMID 16055089, 18414489, 19578757, 32044397
- SOD2: ExTRI2 (7 up, 0 down); PMID 27126960, 21215799, 25462070, 20962025, 21831037, 27930699, 33867840
- SOST: ExTRI2 (5 up, 6 down); PMID 30257098, 29867155, 29042923, 25837159, 31985018, 27742499, 35789113, 23362266
- SOX2: ExTRI2; PMID 28244015, 33228022
- SP7: ExTRI2 (2 up, 1 down); PMID 23345419, 29736392, 38141931, 7208445
- SPHK1: ExTRI2; PMID 23928990, 20516217
- SPHK2: ExTRI2; PMID 32017264
- SPI1 (Spi-1 proto-oncogene): ExTRI2; PMID 12949251
- SPP1: ExTRI2, NTNU Curated (6 up, 1 down); PMID 10428965, 11522780, 12761896, 18234909, 9869301, 31476440, 23852023, 33047155 and 5 more

Regulator: ESR1 (estrogen receptor 1)
